YOL159C-A (SGD:S000007627)
GO-CAM causal activity model. Organism: Saccharomyces cerevisiae S288C.

Annotated activities:
- YOL159C-A has no recorded biological process [no data found: GO_REF:0000015]
- YOL159C-A has no recorded molecular function [no data found: GO_REF:0000015]
Other statements:
- YOL159C-A (located in cytoplasm) [direct assay: PMID 21777356]
- YOL159C-A (located in nucleus) [direct assay: PMID 21777356]